3-iodo-L-tyrosine zwitterion (Homo sapiens): relations recorded in HumanCyc
These relations were computed from reaction records, so a cited paper may support only one of the underlying steps.

3-iodo-L-tyrosine zwitterion is produced from L-tyrosine zwitterion; iodide.
3-iodo-L-tyrosine zwitterion is used to produce 3,5-diiodo-L-tyrosinate(1-).
3-iodo-L-tyrosine zwitterion reacts with iodide.